Reaction catalysed:
- 2 sulochrin + O2 + 2 H(+) = 2 (2R)-bisdechlorogeodin + 2 H2O
Rhea reactions: 2 sulochrin + O2 + 2 H(+) = 2 (2R)-bisdechlorogeodin + 2 H2O (RHEA:22616)

This is EC 1.21.3.5, sulochrin oxidase [(-)-bisdechlorogeodin-forming].
Other names: sulochrin oxidase
Class: Oxidoreductases (EC 1.-.-.-) > Catalyzing the reaction X-H + Y-H = 'X-Y' (EC 1.21.-.-) > With oxygen as acceptor (EC 1.21.3.-)
Comments:
- Also acts on several diphenols and phenylenediamines, but has low affinity for these substrates.
- Involved in the biosynthesis of mold metabolites related to the antibiotic griseofulvin.
- Formerly EC 1.10.3.8.
